MNXR160633: reaction in the MetaNetX namespace

Reaction: Glycosylated p-HBAD I (MNXM1093963) + 3 S-adenosyl-L-methionine (MNXM1363767) = P-hydroxybenzoic acid derivative II (MNXM1093964) + 3 S-adenosyl-L-homocysteine (MNXM1102167)
Not balanced or not checked.
Compounds:
- Glycosylated p-HBAD I (MNXM1093963; biggM:phbz1g)
- S-adenosyl-L-methionine (MNXM1363767; chebi:59789), C15H23N6O5S, charge 1, SMILES C[S+](CC[C@H]([NH3+])C(=O)[O-])C[C@H]1O[C@@H](N2C=NC3=C2N=CN=C3N)[C@H](O)[C@@H]1O
- P-hydroxybenzoic acid derivative II (MNXM1093964; biggM:phbz2)
- S-adenosyl-L-homocysteine (MNXM1102167; chebi:57856), C14H20N6O5S, charge 0, SMILES NC1=NC=NC2=C1N=CN2[C@@H]1O[C@H](CSCC[C@H]([NH3+])C(=O)[O-])[C@@H](O)[C@H]1O

The same reaction in each source database:
- BiGG PHBADD: 3 S-Adenosyl-L-homocysteine + 3 H+ + P-hydroxybenzoic acid derivative II = 3 S-Adenosyl-L-methionine + Glycosylated p-HBAD I
